Kinase: Pkmyt1 (protein kinase, membrane associated tyrosine/threonine 1)
Species: Rattus norvegicus
Database: PhosphoSitePlus kinase-substrate dataset
Notation: residue and position, then seven residues on each side, with modifiable residues in lower case

Substrates (1):
- Cdk1 (cyclin-dependent kinase 1): Y15 EKIGEGtyGVVyKGR in Pkinase (in vitro, human kinase)
